A drug

Properties
Formula: C28H31N3O6
Exact mass: 505.2213
Mol weight: 505.56

Efficacy
Antihypertensive, Vasodilator, Calcium channel blocker

Targets
CACNA1-L

Pathways of the targets
Calcium signaling pathway (hsa04020)
Cardiac muscle contraction (hsa04260)
Adrenergic signaling in cardiomyocytes (hsa04261)
Vascular smooth muscle contraction (hsa04270)

Metabolism
Enzyme: CYP3A4

Class
Cardiovascular agent
DG01575  Calcium channel blocker
DG01496  Calcium channel L type blocker
DG03231  Antihypertensive
DG01928  Dihydropyridine calcium channel blocker
Metabolizing enzyme substrate
DG01633  CYP3A/CYP3A4 substrate
DG02913  CYP3A4 substrate

The drug described above: Benidipine (INN)
KEGG drug D07509

Classification
Anatomical Therapeutic Chemical (ATC) classification > C CARDIOVASCULAR SYSTEM > C08 CALCIUM CHANNEL BLOCKERS > C08C SELECTIVE CALCIUM CHANNEL BLOCKERS WITH MAINLY VASCULAR EFFECTS > C08CA Dihydropyridine derivatives > C08CA15 Benidipine
Drug groups > Cardiovascular agent > DG01575  Calcium channel blocker > DG01496  Calcium channel L type blocker > DG00327  Benidipine
Drug groups > Cardiovascular agent > DG03231  Antihypertensive > DG01928  Dihydropyridine calcium channel blocker > DG00327  Benidipine
Drug groups > Metabolizing enzyme substrate > DG01633  CYP3A/CYP3A4 substrate > DG02913  CYP3A4 substrate > DG00327  Benidipine
Target-based classification of drugs > Ion channels > Voltage-gated ion channels > Calcium channels > CACNA1-L
Drug metabolizing enzymes and transporters [br08309.html] > Drug metabolizing enzymes

Comment
Dihydropyridine derivative
ATC code: C08CA15
Chemical structure group: DG00327
Product (DG00327): D02045<JP>

Cross-references
CAS: 105979-17-7
PubChem: 51091833
LigandBox: D07509
J-GLOBAL: J277.858K
